ammonium 2,3,3,3-tetrafluoro-2-(heptafluoropropoxy)-propanoate
Drosophila melanogaster, Comparative Toxicogenomics Database, MeSH C000611729

Effects on cell and tissue processes:
- ammonium 2,3,3,3-tetrafluoro-2-(heptafluoropropoxy)-propanoate results in decreased locomotory behavior, in Brain, Muscles (PMID 37156305)
